C1y-C8y:*-*:C1y+C2x+O1a-C8y+C8x+O1a; C1y-C8y:*-*:C1y+C8y+O1a-C8y+C8y+O1a
KEGG reaction class RC00891 (atom-type changes at the reaction centre, the different atoms and the matched atoms)

Substrate-product pairs:
  Benzo[a]pyrene-cis-9,10-dihydrodiol / 9,10-Dihydroxybenzo[a]pyrene
  7,8-Dihydroxykynurenate / 7,8-Dihydro-7,8-dihydroxykynurenate
  cis-1,2-Dihydroxy-1,2-dihydro-8-methylnaphthalene / 1,2-Dihydroxy-8-methylnaphthalene
  Anthracene-cis-1,2-dihydrodiol / 1,2-Anthracenediol
  cis-1,2-Dihydroxy-1,2-dihydro-8-carboxynaphthalene / 1,2-Dihydroxy-8-carboxynaphthalene
  Naphthalene-1,2-diol / 1,2-Dihydronaphthalene-1,2-diol
  Naphthalene-1,2-diol / cis-1,2-Dihydronaphthalene-1,2-diol
  Phenanthrene-3,4-diol / (+)-cis-3,4-Dihydrophenanthrene-3,4-diol
  cis-1,2-Dihydroxy-1,2-dihydro-7-hydroxymethylnaphthalene / 1,2-Dihydroxy-7-hydroxymethylnaphthalene
  cis-1,2-Dihydroxy-1,2-dihydrodibenzothiophene / 1,2-Dihydroxydibenzothiophene
  5,6-Dihydroxy-3-methyl-2-oxo-1,2-dihydroquinoline / 5,6-Dihydroxy-3-methyl-2-oxo-1,2,5,6-tetrahydroquinoline

Reactions:
  Benzo[a]pyrene-cis-9,10-dihydrodiol + NAD+ <=> 9,10-Dihydroxybenzo[a]pyrene + NADH + H+ (R09183)
  7,8-Dihydro-7,8-dihydroxykynurenate + NAD+ <=> 7,8-Dihydroxykynurenate + NADH + H+ (R03251)
  cis-1,2-Dihydroxy-1,2-dihydro-8-methylnaphthalene + NAD+ <=> 1,2-Dihydroxy-8-methylnaphthalene + NADH + H+ (R06910)
  Anthracene-cis-1,2-dihydrodiol + NAD+ <=> 1,2-Anthracenediol + NADH + H+ (R07705)
  cis-1,2-Dihydroxy-1,2-dihydro-8-carboxynaphthalene <=> 1,2-Dihydroxy-8-carboxynaphthalene (R06920)
  1,2-Dihydronaphthalene-1,2-diol + NADP+ <=> Naphthalene-1,2-diol + NADPH + H+ (R07015)
  cis-1,2-Dihydronaphthalene-1,2-diol + NAD+ <=> Naphthalene-1,2-diol + NADH + H+ (R04115)
  (+)-cis-3,4-Dihydrophenanthrene-3,4-diol + NAD+ <=> Phenanthrene-3,4-diol + NADH + H+ (R04151)
  cis-1,2-Dihydroxy-1,2-dihydro-7-hydroxymethylnaphthalene + NAD+ <=> 1,2-Dihydroxy-7-hydroxymethylnaphthalene + NADH + H+ (R06931)
  cis-1,2-Dihydroxy-1,2-dihydrodibenzothiophene + NAD+ <=> 1,2-Dihydroxydibenzothiophene + NADH + H+ (R05310)
  5,6-Dihydroxy-3-methyl-2-oxo-1,2,5,6-tetrahydroquinoline + NAD+ <=> 5,6-Dihydroxy-3-methyl-2-oxo-1,2-dihydroquinoline + NADH + H+ (R05312)

Pathways:
  Tryptophan metabolism (rn00380)
  Polycyclic aromatic hydrocarbon degradation (rn00624)
  Naphthalene degradation (rn00626)
  Metabolism of xenobiotics by cytochrome P450 (rn00980)
  Metabolic pathways (rn01100)
  Microbial metabolism in diverse environments (rn01120)
  Degradation of aromatic compounds (rn01220)

Orthologs:
  dihydrodiol dehydrogenase / D-xylose 1-dehydrogenase (NADP) [EC:1.3.1.20 1.1.1.179] (K00078)
  20alpha/3alpha-hydroxysteroid dehydrogenase / dihydrodiol dehydrogenase [EC:1.1.1.149 1.1.1.357 1.3.1.20] (K00212)
  cis-1,2-dihydro-1,2-dihydroxynaphthalene/dibenzothiophene dihydrodiol dehydrogenase [EC:1.3.1.29 1.3.1.60] (K14582)
  cis-3,4-dihydrophenanthrene-3,4-diol dehydrogenase [EC:1.3.1.49] (K18257)
